Potassium-transporting ATPase B chain (kdpB, b0697, UniProt P03960); also called ATP phosphohydrolase [potassium-transporting] B chain, Potassium-binding and translocating subunit B, Potassium-translocating ATPase B chain

Organism: Escherichia coli K-12 MG1655
EC: 7.2.2.6
Location: Cell inner membrane; Multi-pass membrane protein
General function: Involved in nucleotide binding
Specific function: One of the components of the high-affinity ATP-driven potassium transport (or KDP) system, which catalyzes the hydrolysis of ATP coupled with the exchange of hydrogen and potassium ions

Reactions
ADP + Phosphate + 4 Hydrogen ion + Heme + Nickel(2+) + Iron chelate + Taurine + Molybdate + Magnesium + Fe3+ + Potassium + Polyamine + vitamin B12 + Sulfate + glycerol-3-phosphate + Phosphonate + D-Maltose <=> Adenosine triphosphate + 3 Hydrogen ion + Water (R00086; PMID 21988831)

Metabolites
Adenosine triphosphate; ADP; Hydrogen ion; Inorganic phosphate; Phosphate; Potassium; Water

Gene Ontology
Component: cell part; integral to membrane; intrinsic to membrane; membrane; membrane part
Function: adenyl nucleotide binding; adenyl ribonucleotide binding; ATP binding; ATPase activity, coupled to transmembrane movement of ions; ATPase activity, coupled to transmembrane movement of ions, phosphorylative mechanism; binding; catalytic activity; cation binding; cation transmembrane transporter activity; hydrolase activity; hydrolase activity, acting on acid anhydrides; hydrolase activity, acting on acid anhydrides, catalyzing transmembrane movement of substances; inorganic cation transmembrane transporter activity; ion binding; ion transmembrane transporter activity; magnesium ion binding; metal ion binding; monovalent inorganic cation transmembrane transporter activity; nucleoside binding; potassium ion transmembrane transporter activity; potassium-transporting ATPase activity; purine nucleoside binding; substrate-specific transmembrane transporter activity; transmembrane transporter activity; transporter activity
Process: ATP biosynthetic process; cation transport; cellular nitrogen compound metabolic process; establishment of localization; ion transport; metabolic process; monovalent inorganic cation transport; nitrogen compound metabolic process; nucleobase, nucleoside and nucleotide metabolic process; nucleobase, nucleoside, nucleotide and nucleic acid metabolic process; nucleoside phosphate metabolic process; nucleotide metabolic process; potassium ion transport; purine nucleoside triphosphate biosynthetic process; purine nucleotide biosynthetic process; purine nucleotide metabolic process; purine ribonucleoside triphosphate biosynthetic process; transport

References
PMID 9278503, PMID 15919996, PMID 16738553, PMID 6146979, PMID 8905232